Heme A biosynthesis in Listeria monocytogenes serotype 4a (strain HCC23)

Class: Porphyrin-containing compound metabolism

Sub-pathway: heme A from heme O
Step 1 of 1: Heme A synthase, gene ctaA (LMHCC_0502), UniProt B8DH71, EC 1.17.99.9
  Fe(II)-heme o + 2 A + H2O => Fe(II)-heme a + 2 AH2 [RHEA:63388]
  Cofactors: heme b
  Location: Cell membrane; Multi-pass membrane protein
  Function: Catalyzes the conversion of heme O to heme A by two successive hydroxylations of the methyl group at C8. The first hydroxylation forms heme I, the second hydroxylation results in an unstable dihydroxymethyl group, which spontaneously dehydrates, resulting in the formyl group of heme A.
  Evidence for the pathway: by sequence model
